# 5 ATP + 3 L-4-Hydroxyphenylglycine + L-Arginine + L-Serine + H2O <=> 5 AMP + 5 Diphosphate + Nocardicin G + L-4-Hydroxyphenylglycyl-L-arginine
KEGG reaction R10880

## Equation
5 ATP + 3 L-4-Hydroxyphenylglycine + L-Arginine + L-Serine + H2O <=> 5 AMP + 5 Diphosphate + Nocardicin G + L-4-Hydroxyphenylglycyl-L-arginine

## Compounds
- H2O (C00001, H2O)
- ATP (C00002, C10H16N5O13P3)
- Diphosphate (C00013, H4P2O7)
- AMP (C00020, C10H14N5O7P)
- L-Arginine (C00062, C6H14N4O2)
- L-Serine (C00065, C3H7NO3)
- L-4-Hydroxyphenylglycine (C12323, C8H9NO3)
- Nocardicin G (C17355, C19H19N3O6)
- L-4-Hydroxyphenylglycyl-L-arginine (C20910, C14H21N5O4)

## Substrate-product pairs
- L-Arginine / L-4-Hydroxyphenylglycyl-L-arginine (RC00064)
- L-4-Hydroxyphenylglycine / L-4-Hydroxyphenylglycyl-L-arginine (RC00141)
- L-4-Hydroxyphenylglycine / Nocardicin G (RC03296)
- L-4-Hydroxyphenylglycine / Nocardicin G (RC03297)
- L-Serine / Nocardicin G (RC03298)

## Pathways
- Monobactam biosynthesis (map00261)
- Metabolic pathways (map01100)
- Biosynthesis of secondary metabolites (map01110)

## Modules
- Nocardicin A biosynthesis, L-pHPG + arginine + serine => nocardicin A (M00736)

## Orthologs
- MbtH protein (mbtH, nocI, K05375)
- nocardicin nonribosomal peptide synthetase NocA (nocA, K19102)
- nocardicin nonribosomal peptide synthetase NocB (nocB, K19103)

## Comment
- nocardicin nonribosomal peptide synthetase
- (1) 3 L-pHPG + L-Arg + L-Ser + 5 ATP <=> Pro-nocardicin G + 5 AMP + 5 Diphosphate
- (2) Pro-nocardicin G + H2O <=> Nocardicin G + L-pHPG-L-Arg

## References
- Gaudelli NM et al. beta-Lactam formation by a non-ribosomal peptide synthetase during antibiotic biosynthesis. Nature 520:383-7 (2015) PMID:25624104
- Gaudelli NM and Townsend CA. Epimerization and substrate gating by a TE domain in beta-lactam antibiotic biosynthesis. Nat Chem Biol 10:251-8 (2014) PMID:24531841
